GPDHC1, glycerol-3-phosphate dehydrogenase [NAD(+)] GPDHC1 (Arabidopsis thaliana)
============================================================

Lipid-related gene in the LIPID MAPS Proteome Database (LMP010419). Gene ID 818752. UniProt O22216.

Synonyms: T32G6.6; T32G6_6
EC Number: 1.1.1.8
Summary: Encodes a protein with NAD-dependent glycerol-3-phosphate (G3P) dehydrogenase which was shown to complement an Escherichia coli strain: BB20-14, auxotrophic for glycerol/G3P due to a loss-of-function mutation in the gpsA gene.
Catalytic Activity: sn-glycerol 3-phosphate + NAD(+) = glycerone phosphate + NADH.
Disruption Phenotype: No visible phenotype under normal growth conditions, but mutant plants have increased NADH/NAD(+) ratios, decreased levels of glycerol-3-phosphate, and produce constitutive high levels of reactive oxygen species (ROS). {ECO:0000269 PubMed:16415206}.
Function: Involved in cell redox homeostasis. Required for maintaining a steady state cellular NADH/NAD(+) ratio through a mitochondrial glycerol-3-phosphate redox shuttle. May function with the mitochondrial FAD-dependent glycerol-3-phosphate dehydrogenase SDP6 to shuttle reducing equivalents into the mitochondria for respiration. {ECO:0000269 PubMed:16415206}.
Induction: By abscisic acid and salt and dehydration treatments. Down-regulated by hypoxia. {ECO:0000269 PubMed:16415206}.
Similarity: Belongs to the NAD-dependent glycerol-3-phosphate dehydrogenase family. {ECO:0000305}.
Subcellular Location: Cytoplasm, cytosol {ECO:0000250}.
Tissue Specificity: Expressed in roots, leaves, flowers and siliques. {ECO:0000269 PubMed:16415206}.
BioCyc pathways: glycerol-3-phosphate shuttle
GO function: glycerol-3-phosphate dehydrogenase [NAD+] activity (IGI); NAD binding (TAS)
GO process: carbohydrate metabolic process (IEA); glycerol-3-phosphate catabolic process (IEA); response to stress (IEA)
GO component: cytosol (IDA); glycerol-3-phosphate dehydrogenase complex (IEA)
Domains: 6-phosphogluconate dehydrogenase, C-terminal-like; Dehydrogenase, multihelical; Glycerol-3-phosphate dehydrogenase, NAD-dependent; Glycerol-3-phosphate dehydrogenase, NAD-dependent, C-terminal; Glycerol-3-phosphate dehydrogenase, NAD-dependent, N-terminal; NAD(P)-binding domain